IRA2 (SGD:S000005441)
Organism: Saccharomyces cerevisiae S288C
Type: Gene Ontology causal activity model

Annotated activities:
- IRA2 has GTPase activator activity [PMID 7577970]
- IRA2 acts in adenylate cyclase-inhibiting G protein-coupled receptor signaling pathway [PMID 15629464]
- IRA2 acts in negative regulation of Ras protein signal transduction [PMID 15339905]
Other statements:
- IRA2 (located in cytoplasm) [PMID 14562095]
- IRA2 (located in cytosol) [PMID 26928762]
- IRA2 (located in endoplasmic reticulum membrane) [PMID 22575457]
- IRA2 (located in mitochondrion) [PMID 14576278]